RRM1 (ribonucleotide reductase catalytic subunit M1)
Homo sapiens, PhosphoSitePlus regulatory sites

Protein type: DNA replication; EC 1.17.4.1; Nucleotide Metabolism - purine; Nucleotide Metabolism - pyrimidine; Other Amino Acids Metabolism - glutathione; Oxidoreductase
UniProt: P23921

Modified sites with a known effect (2):
- S559 phosphorylation: PYETYEGsPVSKGIL | domain Ribonuc_red_lgC | function: activity, induced; molecular association, regulation; enzymatic activity, induced | process: cell cycle regulation; carcinogenesis, altered | protein binding: RFA2 (disrupted) | note: regulation of DNA replication, dNTP levels and genomic stability;  induce RNR activity | PMID 32712628
- S631 phosphorylation: IYTRRVLsGEFQIVN | domain Ribonuc_red_lgC | function: molecular association, regulation; enzymatic activity, induced | process: carcinogenesis, induced; cell growth, induced; apoptosis, inhibited | protein binding: RRM2 (induced) | note: regulates RNR enzymatic activity for DNA replication | PMID 34126361
